Organism: Cytophaga hutchinsonii (strain ATCC 33406 / DSM 1761 / CIP 103989 / NBRC 15051 / NCIMB 9469 / D465)

Sub-pathway: deamido-NAD(+) from nicotinate D-ribonucleotide
Step 1 of 1: Probable nicotinate-nucleotide adenylyltransferase, gene nadD (CHU_0598), UniProt Q11XI1, EC 2.7.7.18
  nicotinate beta-D-ribonucleotide + ATP + H(+) = deamido-NAD(+) + diphosphate [RHEA:22860]
  Function: Catalyzes the reversible adenylation of nicotinate mononucleotide (NaMN) to nicotinic acid adenine dinucleotide (NaAD).
  Evidence for the pathway: by sequence model

Sub-pathway: quinolinate from L-kynurenine
Step 1 of 3: Kynurenine 3-monooxygenase, gene kmo (CHU_3380), UniProt Q11PP7, EC 1.14.13.9
  L-kynurenine + NADPH + O2 + H(+) = 3-hydroxy-L-kynurenine + NADP(+) + H2O [RHEA:20545] PMID:14700627
  Cofactors: FAD
  Evidence for the pathway: by sequence model

Pathway: NAD(+) biosynthesis (cofactor biosynthesis) in Cytophaga hutchinsonii (strain ATCC 33406 / DSM 1761 / CIP 103989 / NBRC 15051 / NCIMB 9469 / D465).
